Organism: Homo sapiens
Location: Cytoplasm; Golgi apparatus membrane; Peripheral membrane protein; Peripheral membrane protein; cytoskeleton; Cell junction; Cytoplasmic vesicle membrane
General function: Involved in protein binding
Specific function: Functions as a GTPase-activating protein (GAP) for RHOA and CDC42. Downstream partner of ARF1 which may control Golgi apparatus structure and function. Also required for CTNNA1 recruitment to adherens junctions
Domains: PH (PF00169), PDZ (PF00595), RhoGAP (PF00620)

Associated metabolites
Guanosine triphosphate

Gene Ontology
Component: cell part; intracellular
Function: binding; protein binding
Process: signal transduction; regulation of cellular process; regulation of biological process; biological regulation

References
PMID 15489334, PMID 18669648, PMID 17081983, PMID 19413330, PMID 15164054, PMID 12168954, PMID 17974005, PMID 18220336, PMID 10718198, PMID 17347647, PMID 16261155, PMID 15793564, PMID 12056806, PMID 15375573, PMID 16184169, PMID 16527809

Protein: Rho GTPase-activating protein 21 (gene ARHGAP21, UniProt Q5T5U3, HMDBP08549, locus 10p12.1|10p12.3); also called Rho GTPase-activating protein 10, Rho-type GTPase-activating protein 21